tetrapyrrole biosynthesis I (from glutamate) (PWY-5188)

Organism: Pseudomonas aeruginosa PAO1
Source: PAMDB

Proteins:
Uroporphyrinogen-III synthase (hemD, PA5259); Porphobilinogen deaminase (hemC, PA5260); Delta-aminolevulinic acid dehydratase (hemB, PA5243); Glutamyl-tRNA synthetase (gltX, PA3134); Glutamate-1-semialdehyde 2,1-aminomutase (hemL, PA3977); Glutamyl-tRNA reductase (hemA, PA4666); hypothetical protein (PA2819); probable transcriptional regulator (PA3133)

Metabolites:
Water; AMP; ATP; Hydrogen ion; NADPH; NADP+; Ammonium; diphosphate; L-glutamate; 5-Aminolevulinic acid; (S)-4-Amino-5-oxopentanoate; porphobilinogen; preuroporphyrinogen; uroporphyrinogen-III